IGHV2-5: pathway-derived functional interactions
Reactome functional interaction network. Organism: Homo sapiens.

IGHV2-5 acts on [catalysis, same complex, shared input] VAV2, VAV3.
IGHV2-5 acts on [catalysis] C2, C4A, C4B, GAB2, GRAP2, ITK, LAT, LAT2, LCP2, PRKCQ, RAC1, SHC1, TEC.
IGHV2-5 acts on and is acted on by [activation, catalysis, same complex, shared input] C1QA, C1QB, C1QC.
IGHV2-5 acts on and is acted on by [catalysis, same complex, shared input] BLNK, BTK, CD247, CD3G, CD79A, CD79B, FCGR1A, FCGR2A, FCGR3A, GRB2, IGHD, IGHG1, IGHG2, IGHG3, IGHG4, IGHM, IGHV1-2, IGKC, IGKV1-12, IGKV1-16, IGKV1-17, IGKV1-33, IGKV1-39, IGKV1-5, IGKV1D-12, IGKV1D-16, IGKV2-29, IGKV2-30, IGKV2D-28, IGKV2D-30, IGKV2D-40, IGKV3-11, IGKV3-15, IGKV3-20, IGKV3D-20, IGKV4-1, IGKV5-2, IGLC1, IGLC2, IGLC3, IGLC6, IGLC7, IGLV, IGLV1-40, IGLV1-44, IGLV1-47, IGLV1-51, IGLV2-11, IGLV2-14, IGLV2-23, IGLV2-8, IGLV3-1, IGLV3-19, IGLV3-21, IGLV3-25, IGLV3-27, IGLV6-57, IGLV7-43, NCK1, PLCG1, PLCG2, SH3KBP1, SOS1, V1-11, V1-13, V1-16, V1-20, V1-3, V1-5, V1-7, V1-9, V2-11, V2-15, V2-17, V2-19, V2-8, V3-2, V3-3, V3-4, V4-1, V4-2, V4-6, V5-1, V5-4, V5-6, VAV1.
IGHV2-5 acts on and is acted on by [catalysis, shared input] IGHV, IGHV1-46, IGHV1-69, IGHV2-70, IGHV3-11, IGHV3-13, IGHV3-23, IGHV3-30, IGHV3-33, IGHV3-48, IGHV3-53, IGHV3-7, IGHV3-9, IGHV4-34, IGHV4-39, IGHV4-59, IGHV7-81.
IGHV2-5 inhibits (-) and is acted on by [catalysis, inhibition, same complex] LYN.
IGHV2-5 inhibits (-) and is acted on by [catalysis, inhibition] BLK, FYN.
IGHV2-5 is acted on by [activation] CRP.
IGHV2-5 is acted on by [catalysis, inhibition, same complex, shared input] SYK.
IGHV2-5 is acted on by [catalysis] FGR, HCK, SRC, YES1.
IGHV2-5 is functionally linked, without direction, to [same complex, same reaction, shared input] CD22, PTPN6.
IGHV2-5 is functionally linked, without direction, to [same complex, shared input] CRK, DOCK1, ELMO1, ELMO2, FCAMR, FCER1A, FCER1G, FCGR2B, IGLL1, MS4A2, PIK3CA, PIK3CB, PIK3R1, PIK3R2, SERPING1, VPREB1, VPREB3.
IGHV2-5 is functionally linked, without direction, to [same complex] AMBP, C1R, C1S, IGHA1, IGHA2, IGHE, JCHAIN.
IGHV2-5 is functionally linked, without direction, to [shared input] ACTR2, ACTR3, ARPC1A, ARPC1B, ARPC2, ARPC3, ARPC4, ARPC5, MYH2, MYO1C.